Glycerophospholipid Metabolism in Escherichia coli UTI89 (part 1 of 2)
Subsystem of iUTI89_1310, a genome-scale metabolic model of Escherichia coli UTI89. It holds 246 reactions and 24 genes.

- Dodecanoyl-ACP (n-C12:0ACP) + H+ + Phosphate -> Acyl carrier protein + Dodecanoly-phosphate (n-C12:0) in the cytosol. Acyl-(acyl carrier protein):phosphate acyltransferase (C12:0), encoded by acpP and plsX. MetaNetX MNXR95395.
- Dodecanoly-phosphate (n-C12:0) + H2O -> Dodecanoate (n-C12:0) + 2 H+ + Phosphate in the cytosol. Acylphosphatase (C12:0), encoded by UTI89_C1035. MetaNetX MNXR95876.
- 2-Acyl-sn-glycero-3-phosphoethanolamine (n-C12:0) + ATP + Dodecanoate (n-C12:0) -> AMP + Phosphatidylethanolamine (didodecanoyl, n-C12:0) + Diphosphate in the cytosol. 2-acyl-glycerophospho-ethanolamine acyltransferase (n-C12:0), encoded by aas. MetaNetX MNXR94757.
- 2-Acyl-sn-glycero-3-phosphoglycerol (n-C12:0) + ATP + Dodecanoate (n-C12:0) -> AMP + Phosphatidylglycerol (didodecanoyl, n-C12:0) + Diphosphate in the cytosol. 2-acyl-glycerophospho-glycerol acyltransferase (n-C12:0), encoded by aas. MetaNetX MNXR94771.
- 2-Acyl-sn-glycero-3-phosphoethanolamine (n-C12:0) + Phosphatidylglycerol (didodecanoyl, n-C12:0) -> Acyl phosphatidylglycerol (n-C12:0) + Sn-Glycero-3-phosphoethanolamine in the cytosol. Lysophospholipase L2 (acyltransferase, 2-acyl-glycerophosphoethanolamine, n-C12:0), encoded by pldB. MetaNetX MNXR101169.
- Sn-Glycero-3-phosphoethanolamine + H2O -> Ethanolamine + Glycerol 3-phosphate + H+ in the cytosol. Glycerophosphodiester phosphodiesterase (Glycerophosphoethanolamine) (EC 3.1.4.46, 3.1.4.2), encoded by ugpQ. Rhea 29320, 29322; KEGG R01470; MetaNetX MNXR100411.
- Dodecanoly-phosphate (n-C12:0) + Glycerol 3-phosphate -> 1-dodecanoyl-sn-glycerol 3-phosphate + H+ + Phosphate in the cytosol. Acyl-phosphate:glycerol-3-phosphate acyltransferase (C12:0), encoded by ygiH. MetaNetX MNXR95869.
- 1-dodecanoyl-sn-glycerol 3-phosphate + Dodecanoyl-ACP (n-C12:0ACP) -> Acyl carrier protein + 1,2-didodecanoyl-sn-glycerol 3-phosphate in the cytosol. 1-tetradecanoyl-sn-glycerol 3-phosphate O-acyltransferase (n-C12:0) (EC 2.3.1.51), encoded by plsC. MetaNetX MNXR95558.
- CTP + H+ + 1,2-didodecanoyl-sn-glycerol 3-phosphate -> CDP-1,2-didodecanoylglycerol + Diphosphate in the cytosol. CDP-diacylglycerol synthetase (n-C12:0) (EC 2.7.7.41), encoded by cdsA. MetaNetX MNXR97154.
- CDP-1,2-didodecanoylglycerol + H2O -> CMP + 2 H+ + 1,2-didodecanoyl-sn-glycerol 3-phosphate in the cytosol. CDP-Diacylglycerol pyrophostatase (n-C12:0) (EC 3.6.1.26), encoded by cdh. MetaNetX MNXR96500.
- H2O + 1,2-didodecanoyl-sn-glycerol 3-phosphate -> 1,2-Diacyl-sn-glycerol (didodecanoyl, n-C12:0) + Phosphate in the cytosol. Phosphatidate phosphatase (n-C12:0), encoded by pgpB. MetaNetX MNXR102347.
- 1,2-Diacyl-sn-glycerol (didodecanoyl, n-C12:0) + ATP -> ADP + H+ + 1,2-didodecanoyl-sn-glycerol 3-phosphate in the cytosol. Diacylglycerol kinase (n-C12:0), encoded by dgkA. MetaNetX MNXR97091.
- CDP-1,2-didodecanoylglycerol + Glycerol 3-phosphate -> CMP + H+ + Phosphatidylglycerophosphate (didodecanoyl, n-C12:0) in the cytosol. Phosphatidylglycerol synthase (n-C12:0) (EC 2.7.8.5), encoded by pgsA. MetaNetX MNXR102589.
- H2O + Phosphatidylglycerophosphate (didodecanoyl, n-C12:0) -> Phosphatidylglycerol (didodecanoyl, n-C12:0) + Phosphate in the cytosol. Phosphatidylglycerol phosphate phosphatase (n-C14:0) (EC 3.1.3.27), encoded by pgpB or pgpA. MetaNetX MNXR102560.
- 2-Acyl-sn-glycero-3-phosphoglycerol (n-C12:0) + Phosphatidylglycerol (didodecanoyl, n-C12:0) -> Acyl phosphatidylglycerol (n-C12:0) + Glycerophosphoglycerol in the cytosol. Lysophospholipase L2 (acyltransferase, 2-acyl-glycerophosphoglycerol, n-C12:0), encoded by pldB. MetaNetX MNXR101176.
- Glycerophosphoglycerol + H2O -> Glycerol 3-phosphate + Glycerol + H+ in the cytosol. Glycerophosphodiester phosphodiesterase (Glycerophosphoglycerol) (EC 3.1.4.46), encoded by ugpQ. MetaNetX MNXR100413.
- Glycerol 3-phosphate + Tetradecanoyl-phosphate (n-C14:0) -> 1-tetradecanoyl-sn-glycerol 3-phosphate + H+ + Phosphate in the cytosol. Acyl-phosphate:glycerol-3-phosphate acyltransferase (C14:0), encoded by ygiH. MetaNetX MNXR95870.
- 1-tetradecanoyl-sn-glycerol 3-phosphate + Myristoyl-ACP (n-C14:0ACP) -> Acyl carrier protein + 1,2-ditetradecanoyl-sn-glycerol 3-phosphate in the cytosol. 1-tetradecanoyl-sn-glycerol 3-phosphate O-acyltransferase (n-C14:0) (EC 2.3.1.51), encoded by plsC. MetaNetX MNXR95559.
- CTP + H+ + 1,2-ditetradecanoyl-sn-glycerol 3-phosphate -> CDP-1,2-ditetradecanoylglycerol + Diphosphate in the cytosol. CDP-diacylglycerol synthetase (n-C14:0) (EC 2.7.7.41), encoded by cdsA. MetaNetX MNXR97155.
- CDP-1,2-ditetradecanoylglycerol + H2O -> CMP + 2 H+ + 1,2-ditetradecanoyl-sn-glycerol 3-phosphate in the cytosol. CDP-Diacylglycerol pyrophostatase (n-C14:0) (EC 3.6.1.26), encoded by cdh. MetaNetX MNXR96501.
- H2O + 1,2-ditetradecanoyl-sn-glycerol 3-phosphate -> 1,2-Diacyl-sn-glycerol (ditetradecanoyl, n-C14:0) + Phosphate in the cytosol. Phosphatidate phosphatase (n-C14:0), encoded by pgpB. MetaNetX MNXR102348.
- 1,2-Diacyl-sn-glycerol (ditetradecanoyl, n-C14:0) + ATP -> ADP + H+ + 1,2-ditetradecanoyl-sn-glycerol 3-phosphate in the cytosol. Diacylglycerol kinase (n-C14:0), encoded by dgkA. MetaNetX MNXR97092.
- CDP-1,2-ditetradecanoylglycerol + Glycerol 3-phosphate -> CMP + H+ + Phosphatidylglycerophosphate (ditetradecanoyl, n-C14:0) in the cytosol. Phosphatidylglycerol synthase (n-C14:0), encoded by pgsA. MetaNetX MNXR102590.
- H2O + Phosphatidylglycerophosphate (ditetradecanoyl, n-C14:0) -> Phosphatidylglycerol (ditetradecanoyl, n-C14:0) + Phosphate in the cytosol. Phosphatidylglycerol phosphate phosphatase (n-C14:0), encoded by pgpB or pgpA. MetaNetX MNXR102561.
- 2-Acyl-sn-glycero-3-phosphoethanolamine (n-C14:0) + Phosphatidylglycerol (ditetradecanoyl, n-C14:0) -> Acyl phosphatidylglycerol (n-C14:0) + Sn-Glycero-3-phosphoethanolamine in the cytosol. Lysophospholipase L2 (acyltransferase, 2-acyl-glycerophosphoethanolamine, n-C14:0), encoded by pldB. MetaNetX MNXR101170.
- 2-Acyl-sn-glycero-3-phosphoglycerol (n-C14:0) + Phosphatidylglycerol (ditetradecanoyl, n-C14:0) -> Acyl phosphatidylglycerol (n-C14:0) + Glycerophosphoglycerol in the cytosol. Lysophospholipase L2 (acyltransferase, 2-acyl-glycerophosphoglycerol, n-C14:0), encoded by pldB. MetaNetX MNXR101177.
- CDP-1,2-ditetradecanoylglycerol + L-Serine -> CMP + H+ + Phosphatidylserine (ditetradecanoyl, n-C14:0) in the cytosol. Phosphatidylserine syntase (n-C14:0), encoded by pss. MetaNetX MNXR103267.
- H+ + Phosphatidylserine (ditetradecanoyl, n-C14:0) -> CO2 + Phosphatidylethanolamine (ditetradecanoyl, n-C14:0) in the cytosol. Phosphatidylserine decarboxylase (n-C14:0), encoded by psd. MetaNetX MNXR103230.
- Glycerol 3-phosphate + Tetradecanoyl-phosphate (n-C14:1) -> 1-tetradec-7-enoyl-sn-glycerol 3-phosphate + H+ + Phosphate in the cytosol. Acyl-phosphate:glycerol-3-phosphate acyltransferase (C14:1), encoded by ygiH. MetaNetX MNXR95871.
- 1-tetradec-7-enoyl-sn-glycerol 3-phosphate + Cis-tetradec-7-enoyl-[acyl-carrier protein] (n-C14:1) -> Acyl carrier protein + 1,2-ditetradec-7-enoyl-sn-glycerol 3-phosphate in the cytosol. 1-tetradec-7-enoyl-sn-glycerol 3-phosphate O-acyltransferase (n-C14:1) (EC 2.3.1.51), encoded by plsC. MetaNetX MNXR95560.
- CTP + H+ + 1,2-ditetradec-7-enoyl-sn-glycerol 3-phosphate -> CDP-1,2-ditetradec-7-enoylglycerol + Diphosphate in the cytosol. CDP-diacylglycerol synthetase (n-C14:1) (EC 2.7.7.41), encoded by cdsA. MetaNetX MNXR97156.
- CDP-1,2-ditetradec-7-enoylglycerol + H2O -> CMP + 2 H+ + 1,2-ditetradec-7-enoyl-sn-glycerol 3-phosphate in the cytosol. CDP-Diacylglycerol pyrophostatase (n-C14:1) (EC 3.6.1.26), encoded by cdh. MetaNetX MNXR96502.
- H2O + 1,2-ditetradec-7-enoyl-sn-glycerol 3-phosphate -> 1,2-Diacyl-sn-glycerol (ditetradec-7-enoyl, n-C14:1) + Phosphate in the cytosol. Phosphatidate phosphatase (n-C14:1), encoded by pgpB. MetaNetX MNXR102349.
- 1,2-Diacyl-sn-glycerol (ditetradec-7-enoyl, n-C14:1) + ATP -> ADP + H+ + 1,2-ditetradec-7-enoyl-sn-glycerol 3-phosphate in the cytosol. Diacylglycerol kinase (n-C14:1), encoded by dgkA. MetaNetX MNXR97093.
- CDP-1,2-ditetradec-7-enoylglycerol + Glycerol 3-phosphate -> CMP + H+ + Phosphatidylglycerophosphate (ditetradec-7-enoyl, n-C14:1) in the cytosol. Phosphatidylglycerol synthase (n-C14:1), encoded by pgsA. MetaNetX MNXR102591.
- H2O + Phosphatidylglycerophosphate (ditetradec-7-enoyl, n-C14:1) -> Phosphatidylglycerol (ditetradec-7-enoyl, n-C14:1) + Phosphate in the cytosol. Phosphatidylglycerol phosphate phosphatase (n-C14:1), encoded by pgpB or pgpA. MetaNetX MNXR102562.
- 2-Acyl-sn-glycero-3-phosphoethanolamine (n-C14:1) + Phosphatidylglycerol (ditetradec-7-enoyl, n-C14:1) -> Acyl phosphatidylglycerol (n-C14:1) + Sn-Glycero-3-phosphoethanolamine in the cytosol. Lysophospholipase L2 (acyltransferase, 2-acyl-glycerophosphoethanolamine, n-C14:1), encoded by pldB. MetaNetX MNXR101171.
- 2-Acyl-sn-glycero-3-phosphoglycerol (n-C14:1) + Phosphatidylglycerol (ditetradec-7-enoyl, n-C14:1) -> Acyl phosphatidylglycerol (n-C14:1) + Glycerophosphoglycerol in the cytosol. Lysophospholipase L2 (acyltransferase, 2-acyl-glycerophosphoglycerol, n-C14:1), encoded by pldB. MetaNetX MNXR101178.
- CDP-1,2-ditetradec-7-enoylglycerol + L-Serine -> CMP + H+ + Phosphatidylserine (ditetradec-7-enoyl, n-C14:1) in the cytosol. Phosphatidylserine syntase (n-C14:1), encoded by pss. MetaNetX MNXR103268.
- H+ + Phosphatidylserine (ditetradec-7-enoyl, n-C14:1) -> CO2 + Phosphatidylethanolamine (ditetradec-7-enoyl, n-C14:1) in the cytosol. Phosphatidylserine decarboxylase (n-C14:1), encoded by psd. MetaNetX MNXR103231.
- Glycerol 3-phosphate + Hexadecanoyl-phosphate (n-C16:0) -> 1-hexadecanoyl-sn-glycerol 3-phosphate + H+ + Phosphate in the cytosol. Acyl-phosphate:glycerol-3-phosphate acyltransferase (C16:0), encoded by ygiH. MetaNetX MNXR95872.
- 1-hexadecanoyl-sn-glycerol 3-phosphate + Palmitoyl-ACP (n-C16:0ACP) -> Acyl carrier protein + 1,2-dihexadecanoyl-sn-glycerol 3-phosphate in the cytosol. 1-hexadecanoyl-sn-glycerol 3-phosphate O-acyltransferase (n-C16:0) (EC 2.3.1.51), encoded by plsC. MetaNetX MNXR95561.
- CTP + H+ + 1,2-dihexadecanoyl-sn-glycerol 3-phosphate -> CDP-1,2-dihexadecanoylglycerol + Diphosphate in the cytosol. CDP-diacylglycerol synthetase (n-C16:0) (EC 2.7.7.41), encoded by cdsA. MetaNetX MNXR97157.
- CDP-1,2-dihexadecanoylglycerol + H2O -> CMP + 2 H+ + 1,2-dihexadecanoyl-sn-glycerol 3-phosphate in the cytosol. CDP-Diacylglycerol pyrophostatase (n-C16:0) (EC 3.6.1.26), encoded by cdh. MetaNetX MNXR96503.
- H2O + 1,2-dihexadecanoyl-sn-glycerol 3-phosphate -> 1,2-Diacyl-sn-glycerol (dihexadecanoyl, n-C16:0) + Phosphate in the cytosol. Phosphatidate phosphatase (n-C16:0) (EC 3.1.3.4), encoded by pgpB. MetaNetX MNXR102350.
- 1,2-Diacyl-sn-glycerol (dihexadecanoyl, n-C16:0) + ATP -> ADP + H+ + 1,2-dihexadecanoyl-sn-glycerol 3-phosphate in the cytosol. Diacylglycerol kinase (n-C16:0) (EC 2.7.1.107), encoded by dgkA. MetaNetX MNXR97094.
- CDP-1,2-dihexadecanoylglycerol + Glycerol 3-phosphate -> CMP + H+ + Phosphatidylglycerophosphate (dihexadecanoyl, n-C16:0) in the cytosol. Phosphatidylglycerol synthase (n-C16:0) (EC 2.7.8.5), encoded by pgsA. MetaNetX MNXR102592.
- H2O + Phosphatidylglycerophosphate (dihexadecanoyl, n-C16:0) -> Phosphatidylglycerol (dihexadecanoyl, n-C16:0) + Phosphate in the cytosol. Phosphatidylglycerol phosphate phosphatase (n-C16:0) (EC 3.1.3.27), encoded by pgpA or pgpB. MetaNetX MNXR102563.
- 2-Acyl-sn-glycero-3-phosphoethanolamine (n-C16:0) + Phosphatidylglycerol (dihexadecanoyl, n-C16:0) -> Acyl phosphatidylglycerol (n-C16:0) + Sn-Glycero-3-phosphoethanolamine in the cytosol. Lysophospholipase L2 (acyltransferase, 2-acyl-glycerophosphoethanolamine, n-C16:0), encoded by pldB. MetaNetX MNXR101172.
- 2-Acyl-sn-glycero-3-phosphoglycerol (n-C16:0) + Phosphatidylglycerol (dihexadecanoyl, n-C16:0) -> Acyl phosphatidylglycerol (n-C16:0) + Glycerophosphoglycerol in the cytosol. Lysophospholipase L2 (acyltransferase, 2-acyl-glycerophosphoglycerol, n-C16:0), encoded by pldB. MetaNetX MNXR101179.
- CDP-1,2-dihexadecanoylglycerol + L-Serine -> CMP + H+ + Phosphatidylserine (dihexadecanoyl, n-C16:0) in the cytosol. Phosphatidylserine syntase (n-C16:0) (EC 2.7.8.8), encoded by pss. MetaNetX MNXR103269.
- H+ + Phosphatidylserine (dihexadecanoyl, n-C16:0) -> CO2 + Phosphatidylethanolamine (dihexadecanoyl, n-C16:0) in the cytosol. Phosphatidylserine decarboxylase (n-C16:0) (EC 4.1.1.65), encoded by psd. MetaNetX MNXR103232.
- Glycerol 3-phosphate + Hexadecanoyl-phosphate (n-C16:1) -> 1-hexadec-9-enoyl-sn-glycerol 3-phosphate + H+ + Phosphate in the cytosol. Acyl-phosphate:glycerol-3-phosphate acyltransferase (C16:1), encoded by ygiH. MetaNetX MNXR95873.
- 1-hexadec-9-enoyl-sn-glycerol 3-phosphate + Cis-hexadec-9-enoyl-[acyl-carrier protein] (n-C16:1) -> Acyl carrier protein + 1,2-dihexadec-9-enoyl-sn-glycerol 3-phosphate in the cytosol. 1-hexadec-7-enoyl-sn-glycerol 3-phosphate O-acyltransferase (n-C16:1) (EC 2.3.1.51), encoded by plsC. MetaNetX MNXR95564.
- CTP + H+ + 1,2-dihexadec-9-enoyl-sn-glycerol 3-phosphate -> CDP-1,2-dihexadec-9-enoylglycerol + Diphosphate in the cytosol. CDP-diacylglycerol synthetase (n-C16:1) (EC 2.7.7.41), encoded by cdsA. MetaNetX MNXR97159.
- CDP-1,2-dihexadec-9-enoylglycerol + H2O -> CMP + 2 H+ + 1,2-dihexadec-9-enoyl-sn-glycerol 3-phosphate in the cytosol. CDP-Diacylglycerol pyrophostatase (n-C16:1) (EC 3.6.1.26), encoded by cdh. MetaNetX MNXR96505.
- H2O + 1,2-dihexadec-9-enoyl-sn-glycerol 3-phosphate -> 1,2-Diacyl-sn-glycerol (dihexadec-9-enoyl, n-C16:1) + Phosphate in the cytosol. Phosphatidate phosphatase (n-C16:1), encoded by pgpB. MetaNetX MNXR102353.
- 1,2-Diacyl-sn-glycerol (dihexadec-9-enoyl, n-C16:1) + ATP -> ADP + H+ + 1,2-dihexadec-9-enoyl-sn-glycerol 3-phosphate in the cytosol. Diacylglycerol kinase (n-C16:1), encoded by dgkA. MetaNetX MNXR97097.
- CDP-1,2-dihexadec-9-enoylglycerol + Glycerol 3-phosphate -> CMP + H+ + Phosphatidylglycerophosphate (dihexadec-9-enoyl, n-C16:1) in the cytosol. Phosphatidylglycerol synthase (n-C16:1) (EC 2.7.8.5), encoded by pgsA. MetaNetX MNXR102594.
- H2O + Phosphatidylglycerophosphate (dihexadec-9-enoyl, n-C16:1) -> Phosphatidylglycerol (dihexadec-9-enoyl, n-C16:1) + Phosphate in the cytosol. Phosphatidylglycerol phosphate phosphatase (n-C16:1) (EC 3.1.3.27), encoded by pgpB or pgpA. MetaNetX MNXR102565.
- 2 S-Adenosyl-L-methionine + Phosphatidylglycerol (dihexadec-9-enoyl, n-C16:1) -> 2 S-Adenosyl-L-homocysteine + Cyclopropane phosphatidylglycerol (dihexadec-9,10-cyclo-anoyl, n-C16:0 cyclo) + 2 H+ in the cytosol. Cyclopropane fatty acid synthase (Phosphatidylglycerol, n-C16:0) (EC 2.1.1.79), encoded by cfa. MetaNetX MNXR96653.
- 2-Acyl-sn-glycero-3-phosphoethanolamine (n-C16:1) + Phosphatidylglycerol (dihexadec-9-enoyl, n-C16:1) -> Acyl phosphatidylglycerol (n-C16:1) + Sn-Glycero-3-phosphoethanolamine in the cytosol. Lysophospholipase L2 (acyltransferase, 2-acyl-glycerophosphoethanolamine, n-C16:1), encoded by pldB. MetaNetX MNXR101173.
- 2-Acyl-sn-glycero-3-phosphoglycerol (n-C16:1) + Phosphatidylglycerol (dihexadec-9-enoyl, n-C16:1) -> Acyl phosphatidylglycerol (n-C16:1) + Glycerophosphoglycerol in the cytosol. Lysophospholipase L2 (acyltransferase, 2-acyl-glycerophosphoglycerol, n-C16:1), encoded by pldB. MetaNetX MNXR101180.
- CDP-1,2-dihexadec-9-enoylglycerol + L-Serine -> CMP + H+ + Phosphatidylserine (dihexadec-9-enoyl, n-C16:1) in the cytosol. Phosphatidylserine syntase (n-C16:1) (EC 2.7.8.8), encoded by pss. MetaNetX MNXR103270.
- H+ + Phosphatidylserine (dihexadec-9-enoyl, n-C16:1) -> CO2 + Phosphatidylethanolamine (dihexadec-9enoyl, n-C16:1) in the cytosol. Phosphatidylserine decarboxylase (n-C16:1) (EC 4.1.1.65), encoded by psd. MetaNetX MNXR103233.
- 2 S-Adenosyl-L-methionine + Phosphatidylethanolamine (dihexadec-9enoyl, n-C16:1) -> 2 S-Adenosyl-L-homocysteine + Cyclopropane phosphatidylethanolamine (dihexadec-9,10-cyclo-anoyl, n-C16:0 cyclo) + 2 H+ in the cytosol. Cyclopropane fatty acid synthase (Phosphatidylethanolamine, n-C16:0) (EC 2.1.1.79), encoded by cfa. MetaNetX MNXR96652.
- Glycerol 3-phosphate + Octadecanoyl-phosphate (n-C18:0) -> 1-octadecanoyl-sn-glycerol 3-phosphate + H+ + Phosphate in the cytosol. Acyl-phosphate:glycerol-3-phosphate acyltransferase (C18:0), encoded by ygiH. MetaNetX MNXR95874.
- 1-octadecanoyl-sn-glycerol 3-phosphate + Octadecanoyl-ACP (n-C18:0ACP) -> Acyl carrier protein + 1,2-dioctadecanoyl-sn-glycerol 3-phosphate in the cytosol. 1-octadecanoyl-sn-glycerol 3-phosphate O-acyltransferase (n-C18:0) (EC 2.3.1.51), encoded by plsC. MetaNetX MNXR95565.
- CTP + H+ + 1,2-dioctadecanoyl-sn-glycerol 3-phosphate -> CDP-1,2-dioctadecanoylglycerol + Diphosphate in the cytosol. CDP-diacylglycerol synthetase (n-C18:0) (EC 2.7.7.41), encoded by cdsA. MetaNetX MNXR97160.
- CDP-1,2-dioctadecanoylglycerol + H2O -> CMP + 2 H+ + 1,2-dioctadecanoyl-sn-glycerol 3-phosphate in the cytosol. CDP-Diacylglycerol pyrophostatase (n-C18:0) (EC 3.6.1.26), encoded by cdh. MetaNetX MNXR96506.
- H2O + 1,2-dioctadecanoyl-sn-glycerol 3-phosphate -> 1,2-Diacyl-sn-glycerol (dioctadecanoyl, n-C18:0) + Phosphate in the cytosol. Phosphatidate phosphatase (n-C18:0), encoded by pgpB. MetaNetX MNXR102354.
- 1,2-Diacyl-sn-glycerol (dioctadecanoyl, n-C18:0) + ATP -> ADP + H+ + 1,2-dioctadecanoyl-sn-glycerol 3-phosphate in the cytosol. Diacylglycerol kinase (n-C18:0), encoded by dgkA. MetaNetX MNXR97098.
- CDP-1,2-dioctadecanoylglycerol + Glycerol 3-phosphate -> CMP + H+ + Phosphatidylglycerophosphate (dioctadecanoyl, n-C18:0) in the cytosol. Phosphatidylglycerol synthase (n-C18:0) (EC 2.7.8.5), encoded by pgsA. MetaNetX MNXR102595.
- H2O + Phosphatidylglycerophosphate (dioctadecanoyl, n-C18:0) -> Phosphatidylglycerol (dioctadecanoyl, n-C18:0) + Phosphate in the cytosol. Phosphatidylglycerol phosphate phosphatase (n-C18:0) (EC 3.1.3.27), encoded by pgpA or pgpB. MetaNetX MNXR102566.
- 2-Acyl-sn-glycero-3-phosphoethanolamine (n-C18:0) + Phosphatidylglycerol (dioctadecanoyl, n-C18:0) -> Acyl phosphatidylglycerol (n-C18:0) + Sn-Glycero-3-phosphoethanolamine in the cytosol. Lysophospholipase L2 (acyltransferase, 2-acyl-glycerophosphoethanolamine, n-C18:0), encoded by pldB. MetaNetX MNXR101174.
- 2-Acyl-sn-glycero-3-phosphoglycerol (n-C18:0) + Phosphatidylglycerol (dioctadecanoyl, n-C18:0) -> Acyl phosphatidylglycerol (n-C18:0) + Glycerophosphoglycerol in the cytosol. Lysophospholipase L2 (acyltransferase, 2-acyl-glycerophosphoglycerol, n-C18:0), encoded by pldB. MetaNetX MNXR101181.
- CDP-1,2-dioctadecanoylglycerol + L-Serine -> CMP + H+ + Phosphatidylserine (dioctadecanoyl, n-C18:0) in the cytosol. Phosphatidylserine syntase (n-C18:0) (EC 2.7.8.8), encoded by pss. MetaNetX MNXR103271.
- H+ + Phosphatidylserine (dioctadecanoyl, n-C18:0) -> CO2 + Phosphatidylethanolamine (dioctadecanoyl, n-C18:0) in the cytosol. Phosphatidylserine decarboxylase (n-C18:0) (EC 4.1.1.65), encoded by psd. MetaNetX MNXR103234.
- Glycerol 3-phosphate + Octadecanoyl-phosphate (n-C18:1) -> 1-octadec-11-enoyl-sn-glycerol 3-phosphate + H+ + Phosphate in the cytosol. Acyl-phosphate:glycerol-3-phosphate acyltransferase (C18:1), encoded by ygiH. MetaNetX MNXR95875.
- 1-octadec-11-enoyl-sn-glycerol 3-phosphate + Cis-octadec-11-enoyl-[acyl-carrier protein] (n-C18:1) -> Acyl carrier protein + 1,2-dioctadec-11-enoyl-sn-glycerol 3-phosphate in the cytosol. 1-octadec-7-enoyl-sn-glycerol 3-phosphate O-acyltransferase (n-C18:1) (EC 2.3.1.51), encoded by plsC. MetaNetX MNXR95567.
- CTP + H+ + 1,2-dioctadec-11-enoyl-sn-glycerol 3-phosphate -> CDP-1,2-dioctadec-11-enoylglycerol + Diphosphate in the cytosol. CDP-diacylglycerol synthetase (n-C18:1) (EC 2.7.7.41), encoded by cdsA. MetaNetX MNXR97161.
- CDP-1,2-dioctadec-11-enoylglycerol + H2O -> CMP + 2 H+ + 1,2-dioctadec-11-enoyl-sn-glycerol 3-phosphate in the cytosol. CDP-Diacylglycerol pyrophostatase (n-C18:1) (EC 3.6.1.26), encoded by cdh. MetaNetX MNXR96507.
- H2O + 1,2-dioctadec-11-enoyl-sn-glycerol 3-phosphate -> 1,2-Diacyl-sn-glycerol (dioctadec-11-enoyl, n-C18:1) + Phosphate in the cytosol. Phosphatidate phosphatase (n-C18:1), encoded by pgpB. MetaNetX MNXR102356.
- 1,2-Diacyl-sn-glycerol (dioctadec-11-enoyl, n-C18:1) + ATP -> ADP + H+ + 1,2-dioctadec-11-enoyl-sn-glycerol 3-phosphate in the cytosol. Diacylglycerol kinase (n-C18:1), encoded by dgkA. MetaNetX MNXR97100.
- CDP-1,2-dioctadec-11-enoylglycerol + Glycerol 3-phosphate -> CMP + H+ + Phosphatidylglycerophosphate (dioctadec-11-enoyl, n-C18:1) in the cytosol. Phosphatidylglycerol synthase (n-C18:1) (EC 2.7.8.5), encoded by pgsA. MetaNetX MNXR102596.
- H2O + Phosphatidylglycerophosphate (dioctadec-11-enoyl, n-C18:1) -> Phosphatidylglycerol (dioctadec-11-enoyl, n-C18:1) + Phosphate in the cytosol. Phosphatidylglycerol phosphate phosphatase (n-C18:1) (EC 3.1.3.27), encoded by pgpB or pgpA. MetaNetX MNXR102567.
- 2 S-Adenosyl-L-methionine + Phosphatidylglycerol (dioctadec-11-enoyl, n-C18:1) -> 2 S-Adenosyl-L-homocysteine + Cyclopropane phosphatidylglycerol (dioctadec-11,12-cyclo-anoyl, n-C18:0 cyclo) + 2 H+ in the cytosol. Cyclopropane fatty acid synthase (Phosphatidylglycerol, n-C18:0) (EC 2.1.1.79), encoded by cfa. MetaNetX MNXR96655.
- 2-Acyl-sn-glycero-3-phosphoethanolamine (n-C18:1) + Phosphatidylglycerol (dioctadec-11-enoyl, n-C18:1) -> Acyl phosphatidylglycerol (n-C18:1) + Sn-Glycero-3-phosphoethanolamine in the cytosol. Lysophospholipase L2 (acyltransferase, 2-acyl-glycerophosphoethanolamine, n-C18:1), encoded by pldB. MetaNetX MNXR101175.
- 2-Acyl-sn-glycero-3-phosphoglycerol (n-C18:1) + Phosphatidylglycerol (dioctadec-11-enoyl, n-C18:1) -> Acyl phosphatidylglycerol (n-C18:1) + Glycerophosphoglycerol in the cytosol. Lysophospholipase L2 (acyltransferase, 2-acyl-glycerophosphoglycerol, n-C18:1), encoded by pldB. MetaNetX MNXR101182.
- CDP-1,2-dioctadec-11-enoylglycerol + L-Serine -> CMP + H+ + Phosphatidylserine (dioctadec-11-enoyl, n-C18:1) in the cytosol. Phosphatidylserine syntase (n-C18:1) (EC 2.7.8.8), encoded by pss. MetaNetX MNXR103272.
- H+ + Phosphatidylserine (dioctadec-11-enoyl, n-C18:1) -> CO2 + Phosphatidylethanolamine (dioctadec-11-enoyl, n-C18:1) in the cytosol. Phosphatidylserine decarboxylase (n-C18:1) (EC 4.1.1.65), encoded by psd. MetaNetX MNXR103235.
- 2 S-Adenosyl-L-methionine + Phosphatidylethanolamine (dioctadec-11-enoyl, n-C18:1) -> 2 S-Adenosyl-L-homocysteine + Cyclopropane phosphatidylethanolamine (dioctadec-11,12-cyclo-anoyl, n-C18:0 cyclo) + 2 H+ in the cytosol. Cyclopropane fatty acid synthase (Phosphatidylethanolamine, n-C18:0) (EC 2.1.1.79), encoded by cfa. MetaNetX MNXR96654.
- Dodecanoyl-ACP (n-C12:0ACP) + Glycerol 3-phosphate -> 1-dodecanoyl-sn-glycerol 3-phosphate + Acyl carrier protein in the cytosol. Glycerol-3-phosphate acyltransferase (C12:0) (EC 2.3.1.15), encoded by acpP and plsB. MetaNetX MNXR99854.
- Glycerol 3-phosphate + Myristoyl-ACP (n-C14:0ACP) -> 1-tetradecanoyl-sn-glycerol 3-phosphate + Acyl carrier protein in the cytosol. Glycerol-3-phosphate acyltransferase (C14:0) (EC 2.3.1.15), encoded by acpP and plsB. MetaNetX MNXR99855.
- Glycerol 3-phosphate + Cis-tetradec-7-enoyl-[acyl-carrier protein] (n-C14:1) -> 1-tetradec-7-enoyl-sn-glycerol 3-phosphate + Acyl carrier protein in the cytosol. Glycerol-3-phosphate acyltransferase (C14:1) (EC 2.3.1.15), encoded by acpP and plsB. MetaNetX MNXR99856.
- Glycerol 3-phosphate + Palmitoyl-ACP (n-C16:0ACP) -> 1-hexadecanoyl-sn-glycerol 3-phosphate + Acyl carrier protein in the cytosol. Glycerol-3-phosphate acyltransferase (C16:0) (EC 2.3.1.15), encoded by acpP and plsB. MetaNetX MNXR99857.
- Glycerol 3-phosphate + Cis-hexadec-9-enoyl-[acyl-carrier protein] (n-C16:1) -> 1-hexadec-9-enoyl-sn-glycerol 3-phosphate + Acyl carrier protein in the cytosol. Glycerol-3-phosphate acyltransferase (C16:1) (EC 2.3.1.15), encoded by acpP and plsB. MetaNetX MNXR99859.
- Glycerol 3-phosphate + Octadecanoyl-ACP (n-C18:0ACP) -> 1-octadecanoyl-sn-glycerol 3-phosphate + Acyl carrier protein in the cytosol. Glycerol-3-phosphate acyltransferase (C18:0) (EC 2.3.1.15), encoded by acpP and plsB. MetaNetX MNXR99860.
- Glycerol 3-phosphate + Cis-octadec-11-enoyl-[acyl-carrier protein] (n-C18:1) -> 1-octadec-11-enoyl-sn-glycerol 3-phosphate + Acyl carrier protein in the cytosol. Glycerol-3-phosphate acyltransferase (C18:1) (EC 2.3.1.15), encoded by acpP and plsB. MetaNetX MNXR99862.
- CDP-1,2-didodecanoylglycerol + L-Serine -> CMP + H+ + Phosphatidylserine (didodecanoyl, n-C12:0) in the cytosol. Phosphatidylserine syntase (n-C12:0) (EC 2.7.8.8), encoded by pss. MetaNetX MNXR103266.
- H+ + Phosphatidylserine (didodecanoyl, n-C12:0) -> CO2 + Phosphatidylethanolamine (didodecanoyl, n-C12:0) in the cytosol. Phosphatidylserine decarboxylase (n-C12:0) (EC 4.1.1.65), encoded by psd. MetaNetX MNXR103229.
- H+ + Myristoyl-ACP (n-C14:0ACP) + Phosphate -> Acyl carrier protein + Tetradecanoyl-phosphate (n-C14:0) in the cytosol. Acyl-(acyl carrier protein):phosphate acyltransferase (C14:0), encoded by acpP and plsX. MetaNetX MNXR95396.
- H2O + Tetradecanoyl-phosphate (n-C14:0) -> 2 H+ + Phosphate + Tetradecanoate (n-C14:0) in the cytosol. Acylphosphatase (C14:0), encoded by UTI89_C1035. MetaNetX MNXR95877.
- 2-Acyl-sn-glycero-3-phosphoethanolamine (n-C14:0) + ATP + Tetradecanoate (n-C14:0) -> AMP + Phosphatidylethanolamine (ditetradecanoyl, n-C14:0) + Diphosphate in the cytosol. 2-acyl-glycerophospho-ethanolamine acyltransferase (n-C14:0), encoded by aas. MetaNetX MNXR94758.
- 2-Acyl-sn-glycero-3-phosphoglycerol (n-C14:0) + ATP + Tetradecanoate (n-C14:0) -> AMP + Phosphatidylglycerol (ditetradecanoyl, n-C14:0) + Diphosphate in the cytosol. 2-acyl-glycerophospho-glycerol acyltransferase (n-C14:0), encoded by aas. MetaNetX MNXR94772.
- H+ + Phosphate + Cis-tetradec-7-enoyl-[acyl-carrier protein] (n-C14:1) -> Acyl carrier protein + Tetradecanoyl-phosphate (n-C14:1) in the cytosol. Acyl-(acyl carrier protein):phosphate acyltransferase (C14:1), encoded by acpP and plsX. MetaNetX MNXR95397.
- H2O + Tetradecanoyl-phosphate (n-C14:1) -> 2 H+ + Phosphate + Tetradecenoate (n-C14:1) in the cytosol. Acylphosphatase (C14:1), encoded by UTI89_C1035. MetaNetX MNXR95878.
- 2-Acyl-sn-glycero-3-phosphoethanolamine (n-C14:1) + ATP + Tetradecenoate (n-C14:1) -> AMP + Phosphatidylethanolamine (ditetradec-7-enoyl, n-C14:1) + Diphosphate in the cytosol. 2-acyl-glycerophospho-ethanolamine acyltransferase (n-C14:1), encoded by aas. MetaNetX MNXR94759.
- 2-Acyl-sn-glycero-3-phosphoglycerol (n-C14:1) + ATP + Tetradecenoate (n-C14:1) -> AMP + Phosphatidylglycerol (ditetradec-7-enoyl, n-C14:1) + Diphosphate in the cytosol. 2-acyl-glycerophospho-glycerol acyltransferase (n-C14:1), encoded by aas. MetaNetX MNXR94773.
- H+ + Palmitoyl-ACP (n-C16:0ACP) + Phosphate -> Acyl carrier protein + Hexadecanoyl-phosphate (n-C16:0) in the cytosol. Acyl-(acyl carrier protein):phosphate acyltransferase (C16:0), encoded by acpP and plsX. MetaNetX MNXR95398.
- H2O + Hexadecanoyl-phosphate (n-C16:0) -> 2 H+ + Hexadecanoate (n-C16:0) + Phosphate in the cytosol. Acylphosphatase (C16:0), encoded by UTI89_C1035. MetaNetX MNXR95879.
- 2-Acyl-sn-glycero-3-phosphoethanolamine (n-C16:0) + ATP + Hexadecanoate (n-C16:0) -> AMP + Phosphatidylethanolamine (dihexadecanoyl, n-C16:0) + Diphosphate in the cytosol. 2-acyl-glycerophospho-ethanolamine acyltransferase (n-C16:0) (EC 2.3.1.40), encoded by aas. MetaNetX MNXR94760.
- 2-Acyl-sn-glycero-3-phosphoglycerol (n-C16:0) + ATP + Hexadecanoate (n-C16:0) -> AMP + Phosphatidylglycerol (dihexadecanoyl, n-C16:0) + Diphosphate in the cytosol. 2-acyl-glycerophospho-glycerol acyltransferase (n-C16:0), encoded by aas. MetaNetX MNXR94774.
- H+ + Cis-hexadec-9-enoyl-[acyl-carrier protein] (n-C16:1) + Phosphate -> Acyl carrier protein + Hexadecanoyl-phosphate (n-C16:1) in the cytosol. Acyl-(acyl carrier protein):phosphate acyltransferase (C16:1), encoded by acpP and plsX. MetaNetX MNXR95399.
- H2O + Hexadecanoyl-phosphate (n-C16:1) -> 2 H+ + Hexadecenoate (n-C16:1) + Phosphate in the cytosol. Acylphosphatase (C16:1), encoded by UTI89_C1035. MetaNetX MNXR95880.
- 2-Acyl-sn-glycero-3-phosphoethanolamine (n-C16:1) + ATP + Hexadecenoate (n-C16:1) -> AMP + Phosphatidylethanolamine (dihexadec-9enoyl, n-C16:1) + Diphosphate in the cytosol. 2-acyl-glycerophospho-ethanolamine acyltransferase (n-C16:1), encoded by aas. MetaNetX MNXR94761.
- 2-Acyl-sn-glycero-3-phosphoglycerol (n-C16:1) + ATP + Hexadecenoate (n-C16:1) -> AMP + Phosphatidylglycerol (dihexadec-9-enoyl, n-C16:1) + Diphosphate in the cytosol. 2-acyl-glycerophospho-glycerol acyltransferase (n-C16:1), encoded by aas. MetaNetX MNXR94775.
- H+ + Octadecanoyl-ACP (n-C18:0ACP) + Phosphate -> Acyl carrier protein + Octadecanoyl-phosphate (n-C18:0) in the cytosol. Acyl-(acyl carrier protein):phosphate acyltransferase (C18:0), encoded by acpP and plsX. MetaNetX MNXR95400.
- H2O + Octadecanoyl-phosphate (n-C18:0) -> 2 H+ + Octadecanoate (n-C18:0) + Phosphate in the cytosol. Acylphosphatase (C18:0), encoded by UTI89_C1035. MetaNetX MNXR95881.
- 2-Acyl-sn-glycero-3-phosphoethanolamine (n-C18:0) + ATP + Octadecanoate (n-C18:0) -> AMP + Phosphatidylethanolamine (dioctadecanoyl, n-C18:0) + Diphosphate in the cytosol. 2-acyl-glycerophospho-ethanolamine acyltransferase (n-C18:0) (EC 2.3.1.40), encoded by aas. MetaNetX MNXR94762.
- 2-Acyl-sn-glycero-3-phosphoglycerol (n-C18:0) + ATP + Octadecanoate (n-C18:0) -> AMP + Phosphatidylglycerol (dioctadecanoyl, n-C18:0) + Diphosphate in the cytosol. 2-acyl-glycerophospho-glycerol acyltransferase (n-C18:0), encoded by aas. MetaNetX MNXR94776.
- H+ + Cis-octadec-11-enoyl-[acyl-carrier protein] (n-C18:1) + Phosphate -> Acyl carrier protein + Octadecanoyl-phosphate (n-C18:1) in the cytosol. Acyl-(acyl carrier protein):phosphate acyltransferase (C18:1), encoded by acpP and plsX. MetaNetX MNXR95401.
- H2O + Octadecanoyl-phosphate (n-C18:1) -> 2 H+ + Octadecenoate (n-C18:1) + Phosphate in the cytosol. Acylphosphatase (C18:1), encoded by UTI89_C1035. MetaNetX MNXR95882.
- 2-Acyl-sn-glycero-3-phosphoethanolamine (n-C18:1) + ATP + Octadecenoate (n-C18:1) -> AMP + Phosphatidylethanolamine (dioctadec-11-enoyl, n-C18:1) + Diphosphate in the cytosol. 2-acyl-glycerophospho-ethanolamine acyltransferase (n-C18:1), encoded by aas. MetaNetX MNXR94763.